A compound

[Properties]
  Formula: C6H12Br2O4
  Exact mass: 305.9102
  Mol weight: 307.96

Name of this compound: Mitobronitol
KEGG compound C13522
Also called: Myebrol

[Comment]
  Same as: D02020

[Cross-references]
  CAS: 488-41-5
  PubChem: 853891
  NIKKAJI: J2.056G
